Dexamethasone (part 25 of 41)
Homo sapiens, Comparative Toxicogenomics Database, MeSH D003907

- [INS protein co-treated with Dexamethasone co-treated with 1-Methyl-3-isobutylxanthine co-treated with Indomethacin co-treated with bisphenol F] results in decreased expression of S100B mRNA (PMID 28628672)
- [INS protein co-treated with Dexamethasone co-treated with 1-Methyl-3-isobutylxanthine co-treated with Indomethacin co-treated with bisphenol F] results in decreased expression of SACM1L mRNA (PMID 28628672)
- [INS protein co-treated with Dexamethasone co-treated with 1-Methyl-3-isobutylxanthine co-treated with Indomethacin co-treated with bisphenol F] results in decreased expression of SAT2 mRNA (PMID 28628672)
- [INS protein co-treated with Dexamethasone co-treated with 1-Methyl-3-isobutylxanthine co-treated with Indomethacin co-treated with bisphenol F] results in decreased expression of SCMH1 mRNA (PMID 28628672)
- [INS protein co-treated with Dexamethasone co-treated with 1-Methyl-3-isobutylxanthine co-treated with Indomethacin co-treated with bisphenol F] results in decreased expression of SCML1 mRNA (PMID 28628672)
- [INS protein co-treated with Dexamethasone co-treated with 1-Methyl-3-isobutylxanthine co-treated with Indomethacin co-treated with bisphenol F] results in decreased expression of SCN8A mRNA (PMID 28628672)
- [INS protein co-treated with Dexamethasone co-treated with 1-Methyl-3-isobutylxanthine co-treated with Indomethacin co-treated with bisphenol F] results in decreased expression of SCOC mRNA (PMID 28628672)
- [INS protein co-treated with Dexamethasone co-treated with 1-Methyl-3-isobutylxanthine co-treated with Indomethacin co-treated with bisphenol F] results in decreased expression of SCRIB mRNA (PMID 28628672)
- [INS protein co-treated with Dexamethasone co-treated with 1-Methyl-3-isobutylxanthine co-treated with Indomethacin co-treated with bisphenol F] results in decreased expression of SCYL1 mRNA (PMID 28628672)
- [INS protein co-treated with Dexamethasone co-treated with 1-Methyl-3-isobutylxanthine co-treated with Indomethacin co-treated with bisphenol F] results in decreased expression of SDHA mRNA (PMID 28628672)
- [INS protein co-treated with Dexamethasone co-treated with 1-Methyl-3-isobutylxanthine co-treated with Indomethacin co-treated with bisphenol F] results in decreased expression of SDHD mRNA (PMID 28628672)
- [INS protein co-treated with Dexamethasone co-treated with 1-Methyl-3-isobutylxanthine co-treated with Indomethacin co-treated with bisphenol F] results in decreased expression of SEC16A mRNA (PMID 28628672)
- [INS protein co-treated with Dexamethasone co-treated with 1-Methyl-3-isobutylxanthine co-treated with Indomethacin co-treated with bisphenol F] results in decreased expression of SEC16B mRNA (PMID 28628672)
- [INS protein co-treated with Dexamethasone co-treated with 1-Methyl-3-isobutylxanthine co-treated with Indomethacin co-treated with bisphenol F] results in decreased expression of SEC23B mRNA (PMID 28628672)
- [INS protein co-treated with Dexamethasone co-treated with 1-Methyl-3-isobutylxanthine co-treated with Indomethacin co-treated with bisphenol F] results in decreased expression of SEPTIN9 mRNA (PMID 28628672)
- [INS protein co-treated with Dexamethasone co-treated with 1-Methyl-3-isobutylxanthine co-treated with Indomethacin co-treated with bisphenol F] results in decreased expression of SEPW1 mRNA (PMID 28628672)
- [INS protein co-treated with Dexamethasone co-treated with 1-Methyl-3-isobutylxanthine co-treated with Indomethacin co-treated with bisphenol F] results in decreased expression of SERINC2 mRNA (PMID 28628672)
- [INS protein co-treated with Dexamethasone co-treated with 1-Methyl-3-isobutylxanthine co-treated with Indomethacin co-treated with bisphenol F] results in decreased expression of SERPINE1 mRNA (PMID 28628672)
- [INS protein co-treated with Dexamethasone co-treated with 1-Methyl-3-isobutylxanthine co-treated with Indomethacin co-treated with bisphenol F] results in decreased expression of SETD1B mRNA (PMID 28628672)
- [INS protein co-treated with Dexamethasone co-treated with 1-Methyl-3-isobutylxanthine co-treated with Indomethacin co-treated with bisphenol F] results in decreased expression of SETD2 mRNA (PMID 28628672)
- [INS protein co-treated with Dexamethasone co-treated with 1-Methyl-3-isobutylxanthine co-treated with Indomethacin co-treated with bisphenol F] results in decreased expression of SETD3 mRNA (PMID 28628672)
- [INS protein co-treated with Dexamethasone co-treated with 1-Methyl-3-isobutylxanthine co-treated with Indomethacin co-treated with bisphenol F] results in decreased expression of SETD4 mRNA (PMID 28628672)
- [INS protein co-treated with Dexamethasone co-treated with 1-Methyl-3-isobutylxanthine co-treated with Indomethacin co-treated with bisphenol F] results in decreased expression of SETD5 mRNA (PMID 28628672)
- [INS protein co-treated with Dexamethasone co-treated with 1-Methyl-3-isobutylxanthine co-treated with Indomethacin co-treated with bisphenol F] results in decreased expression of SET mRNA (PMID 28628672)
- [INS protein co-treated with Dexamethasone co-treated with 1-Methyl-3-isobutylxanthine co-treated with Indomethacin co-treated with bisphenol F] results in decreased expression of SH2B3 mRNA (PMID 28628672)
- [INS protein co-treated with Dexamethasone co-treated with 1-Methyl-3-isobutylxanthine co-treated with Indomethacin co-treated with bisphenol F] results in decreased expression of SH3BP5 mRNA (PMID 28628672)
- [INS protein co-treated with Dexamethasone co-treated with 1-Methyl-3-isobutylxanthine co-treated with Indomethacin co-treated with bisphenol F] results in decreased expression of SH3KBP1 mRNA (PMID 28628672)
- [INS protein co-treated with Dexamethasone co-treated with 1-Methyl-3-isobutylxanthine co-treated with Indomethacin co-treated with bisphenol F] results in decreased expression of SKIC2 mRNA (PMID 28628672)
- [INS protein co-treated with Dexamethasone co-treated with 1-Methyl-3-isobutylxanthine co-treated with Indomethacin co-treated with bisphenol F] results in decreased expression of SLC16A12 mRNA (PMID 28628672)
- [INS protein co-treated with Dexamethasone co-treated with 1-Methyl-3-isobutylxanthine co-treated with Indomethacin co-treated with bisphenol F] results in decreased expression of SLC25A5P7 mRNA (PMID 28628672)
- [INS protein co-treated with Dexamethasone co-treated with 1-Methyl-3-isobutylxanthine co-treated with Indomethacin co-treated with bisphenol F] results in decreased expression of SLC26A6 mRNA (PMID 28628672)
- [INS protein co-treated with Dexamethasone co-treated with 1-Methyl-3-isobutylxanthine co-treated with Indomethacin co-treated with bisphenol F] results in decreased expression of SLC35E1 mRNA (PMID 28628672)
- [INS protein co-treated with Dexamethasone co-treated with 1-Methyl-3-isobutylxanthine co-treated with Indomethacin co-treated with bisphenol F] results in decreased expression of SLC35E2B mRNA (PMID 28628672)
- [INS protein co-treated with Dexamethasone co-treated with 1-Methyl-3-isobutylxanthine co-treated with Indomethacin co-treated with bisphenol F] results in decreased expression of SLC35E4 mRNA (PMID 28628672)
- [INS protein co-treated with Dexamethasone co-treated with 1-Methyl-3-isobutylxanthine co-treated with Indomethacin co-treated with bisphenol F] results in decreased expression of SLC3A2 mRNA (PMID 28628672)
- [INS protein co-treated with Dexamethasone co-treated with 1-Methyl-3-isobutylxanthine co-treated with Indomethacin co-treated with bisphenol F] results in decreased expression of SLC4A7 mRNA (PMID 28628672)
- [INS protein co-treated with Dexamethasone co-treated with 1-Methyl-3-isobutylxanthine co-treated with Indomethacin co-treated with bisphenol F] results in decreased expression of SLX1A mRNA (PMID 28628672)
- [INS protein co-treated with Dexamethasone co-treated with 1-Methyl-3-isobutylxanthine co-treated with Indomethacin co-treated with bisphenol F] results in decreased expression of SLX4 mRNA (PMID 28628672)
- [INS protein co-treated with Dexamethasone co-treated with 1-Methyl-3-isobutylxanthine co-treated with Indomethacin co-treated with bisphenol F] results in decreased expression of SMG1 mRNA (PMID 28628672)
- [INS protein co-treated with Dexamethasone co-treated with 1-Methyl-3-isobutylxanthine co-treated with Indomethacin co-treated with bisphenol F] results in decreased expression of SMIM30 mRNA (PMID 28628672)
- [INS protein co-treated with Dexamethasone co-treated with 1-Methyl-3-isobutylxanthine co-treated with Indomethacin co-treated with bisphenol F] results in decreased expression of SNAPC3 mRNA (PMID 28628672)
- [INS protein co-treated with Dexamethasone co-treated with 1-Methyl-3-isobutylxanthine co-treated with Indomethacin co-treated with bisphenol F] results in decreased expression of SOBP mRNA (PMID 28628672)
- [INS protein co-treated with Dexamethasone co-treated with 1-Methyl-3-isobutylxanthine co-treated with Indomethacin co-treated with bisphenol F] results in decreased expression of SORD mRNA (PMID 28628672)
- [INS protein co-treated with Dexamethasone co-treated with 1-Methyl-3-isobutylxanthine co-treated with Indomethacin co-treated with bisphenol F] results in decreased expression of SPDYE21 mRNA (PMID 28628672)
- [INS protein co-treated with Dexamethasone co-treated with 1-Methyl-3-isobutylxanthine co-treated with Indomethacin co-treated with bisphenol F] results in decreased expression of SPG7 mRNA (PMID 28628672)
- [INS protein co-treated with Dexamethasone co-treated with 1-Methyl-3-isobutylxanthine co-treated with Indomethacin co-treated with bisphenol F] results in decreased expression of SPIN1 mRNA (PMID 28628672)
- [INS protein co-treated with Dexamethasone co-treated with 1-Methyl-3-isobutylxanthine co-treated with Indomethacin co-treated with bisphenol F] results in decreased expression of SPNS1 mRNA (PMID 28628672)
- [INS protein co-treated with Dexamethasone co-treated with 1-Methyl-3-isobutylxanthine co-treated with Indomethacin co-treated with bisphenol F] results in decreased expression of SPPL3 mRNA (PMID 28628672)
- [INS protein co-treated with Dexamethasone co-treated with 1-Methyl-3-isobutylxanthine co-treated with Indomethacin co-treated with bisphenol F] results in decreased expression of SPRY4 mRNA (PMID 28628672)
- [INS protein co-treated with Dexamethasone co-treated with 1-Methyl-3-isobutylxanthine co-treated with Indomethacin co-treated with bisphenol F] results in decreased expression of SRP9 mRNA (PMID 28628672)
- [INS protein co-treated with Dexamethasone co-treated with 1-Methyl-3-isobutylxanthine co-treated with Indomethacin co-treated with bisphenol F] results in decreased expression of SRSF11 mRNA (PMID 28628672)
- [INS protein co-treated with Dexamethasone co-treated with 1-Methyl-3-isobutylxanthine co-treated with Indomethacin co-treated with bisphenol F] results in decreased expression of SRXN1 mRNA (PMID 28628672)
- [INS protein co-treated with Dexamethasone co-treated with 1-Methyl-3-isobutylxanthine co-treated with Indomethacin co-treated with bisphenol F] results in decreased expression of STIP1 mRNA (PMID 28628672)
- [INS protein co-treated with Dexamethasone co-treated with 1-Methyl-3-isobutylxanthine co-treated with Indomethacin co-treated with bisphenol F] results in decreased expression of STK38 mRNA (PMID 28628672)
- [INS protein co-treated with Dexamethasone co-treated with 1-Methyl-3-isobutylxanthine co-treated with Indomethacin co-treated with bisphenol F] results in decreased expression of STX4 mRNA (PMID 28628672)
- [INS protein co-treated with Dexamethasone co-treated with 1-Methyl-3-isobutylxanthine co-treated with Indomethacin co-treated with bisphenol F] results in decreased expression of STXBP4 mRNA (PMID 28628672)
- [INS protein co-treated with Dexamethasone co-treated with 1-Methyl-3-isobutylxanthine co-treated with Indomethacin co-treated with bisphenol F] results in decreased expression of SUGP2 mRNA (PMID 28628672)
- [INS protein co-treated with Dexamethasone co-treated with 1-Methyl-3-isobutylxanthine co-treated with Indomethacin co-treated with bisphenol F] results in decreased expression of SVEP1 mRNA (PMID 28628672)
- [INS protein co-treated with Dexamethasone co-treated with 1-Methyl-3-isobutylxanthine co-treated with Indomethacin co-treated with bisphenol F] results in decreased expression of TARBP2 mRNA (PMID 28628672)
- [INS protein co-treated with Dexamethasone co-treated with 1-Methyl-3-isobutylxanthine co-treated with Indomethacin co-treated with bisphenol F] results in decreased expression of TBCD mRNA (PMID 28628672)
- [INS protein co-treated with Dexamethasone co-treated with 1-Methyl-3-isobutylxanthine co-treated with Indomethacin co-treated with bisphenol F] results in decreased expression of TCF25 mRNA (PMID 28628672)
- [INS protein co-treated with Dexamethasone co-treated with 1-Methyl-3-isobutylxanthine co-treated with Indomethacin co-treated with bisphenol F] results in decreased expression of TFPI2 mRNA (PMID 28628672)
- [INS protein co-treated with Dexamethasone co-treated with 1-Methyl-3-isobutylxanthine co-treated with Indomethacin co-treated with bisphenol F] results in decreased expression of THAP11 mRNA (PMID 28628672)
- [INS protein co-treated with Dexamethasone co-treated with 1-Methyl-3-isobutylxanthine co-treated with Indomethacin co-treated with bisphenol F] results in decreased expression of THBS3 mRNA (PMID 28628672)
- [INS protein co-treated with Dexamethasone co-treated with 1-Methyl-3-isobutylxanthine co-treated with Indomethacin co-treated with bisphenol F] results in decreased expression of THOC5 mRNA (PMID 28628672)
- [INS protein co-treated with Dexamethasone co-treated with 1-Methyl-3-isobutylxanthine co-treated with Indomethacin co-treated with bisphenol F] results in decreased expression of THOP1 mRNA (PMID 28628672)
- [INS protein co-treated with Dexamethasone co-treated with 1-Methyl-3-isobutylxanthine co-treated with Indomethacin co-treated with bisphenol F] results in decreased expression of TLN1 mRNA (PMID 28628672)
- [INS protein co-treated with Dexamethasone co-treated with 1-Methyl-3-isobutylxanthine co-treated with Indomethacin co-treated with bisphenol F] results in decreased expression of TMEM171 mRNA (PMID 28628672)
- [INS protein co-treated with Dexamethasone co-treated with 1-Methyl-3-isobutylxanthine co-treated with Indomethacin co-treated with bisphenol F] results in decreased expression of TMEM230 mRNA (PMID 28628672)
- [INS protein co-treated with Dexamethasone co-treated with 1-Methyl-3-isobutylxanthine co-treated with Indomethacin co-treated with bisphenol F] results in decreased expression of TMEM254 mRNA (PMID 28628672)
- [INS protein co-treated with Dexamethasone co-treated with 1-Methyl-3-isobutylxanthine co-treated with Indomethacin co-treated with bisphenol F] results in decreased expression of TMEM50A mRNA (PMID 28628672)
- [INS protein co-treated with Dexamethasone co-treated with 1-Methyl-3-isobutylxanthine co-treated with Indomethacin co-treated with bisphenol F] results in decreased expression of TMTC4 mRNA (PMID 28628672)
- [INS protein co-treated with Dexamethasone co-treated with 1-Methyl-3-isobutylxanthine co-treated with Indomethacin co-treated with bisphenol F] results in decreased expression of TNFRSF10B mRNA (PMID 28628672)
- [INS protein co-treated with Dexamethasone co-treated with 1-Methyl-3-isobutylxanthine co-treated with Indomethacin co-treated with bisphenol F] results in decreased expression of TNIP2 mRNA (PMID 28628672)
- [INS protein co-treated with Dexamethasone co-treated with 1-Methyl-3-isobutylxanthine co-treated with Indomethacin co-treated with bisphenol F] results in decreased expression of TNXB mRNA (PMID 28628672)
- [INS protein co-treated with Dexamethasone co-treated with 1-Methyl-3-isobutylxanthine co-treated with Indomethacin co-treated with bisphenol F] results in decreased expression of TP53BP1 mRNA (PMID 28628672)
- [INS protein co-treated with Dexamethasone co-treated with 1-Methyl-3-isobutylxanthine co-treated with Indomethacin co-treated with bisphenol F] results in decreased expression of TPCN1 mRNA (PMID 28628672)
- [INS protein co-treated with Dexamethasone co-treated with 1-Methyl-3-isobutylxanthine co-treated with Indomethacin co-treated with bisphenol F] results in decreased expression of TPD52L2 mRNA (PMID 28628672)
- [INS protein co-treated with Dexamethasone co-treated with 1-Methyl-3-isobutylxanthine co-treated with Indomethacin co-treated with bisphenol F] results in decreased expression of TPM3 mRNA (PMID 28628672)
- [INS protein co-treated with Dexamethasone co-treated with 1-Methyl-3-isobutylxanthine co-treated with Indomethacin co-treated with bisphenol F] results in decreased expression of TPM4 mRNA (PMID 28628672)
- [INS protein co-treated with Dexamethasone co-treated with 1-Methyl-3-isobutylxanthine co-treated with Indomethacin co-treated with bisphenol F] results in decreased expression of TRADD mRNA (PMID 28628672)
- [INS protein co-treated with Dexamethasone co-treated with 1-Methyl-3-isobutylxanthine co-treated with Indomethacin co-treated with bisphenol F] results in decreased expression of TRIM66 mRNA (PMID 28628672)
- [INS protein co-treated with Dexamethasone co-treated with 1-Methyl-3-isobutylxanthine co-treated with Indomethacin co-treated with bisphenol F] results in decreased expression of TROAP mRNA (PMID 28628672)
- [INS protein co-treated with Dexamethasone co-treated with 1-Methyl-3-isobutylxanthine co-treated with Indomethacin co-treated with bisphenol F] results in decreased expression of TRPC4AP mRNA (PMID 28628672)
- [INS protein co-treated with Dexamethasone co-treated with 1-Methyl-3-isobutylxanthine co-treated with Indomethacin co-treated with bisphenol F] results in decreased expression of TRPM7 mRNA (PMID 28628672)
- [INS protein co-treated with Dexamethasone co-treated with 1-Methyl-3-isobutylxanthine co-treated with Indomethacin co-treated with bisphenol F] results in decreased expression of TSPAN33 mRNA (PMID 28628672)
- [INS protein co-treated with Dexamethasone co-treated with 1-Methyl-3-isobutylxanthine co-treated with Indomethacin co-treated with bisphenol F] results in decreased expression of TTC21A mRNA (PMID 28628672)
- [INS protein co-treated with Dexamethasone co-treated with 1-Methyl-3-isobutylxanthine co-treated with Indomethacin co-treated with bisphenol F] results in decreased expression of TTC28 mRNA (PMID 28628672)
- [INS protein co-treated with Dexamethasone co-treated with 1-Methyl-3-isobutylxanthine co-treated with Indomethacin co-treated with bisphenol F] results in decreased expression of TTLL11 mRNA (PMID 28628672)
- [INS protein co-treated with Dexamethasone co-treated with 1-Methyl-3-isobutylxanthine co-treated with Indomethacin co-treated with bisphenol F] results in decreased expression of TTLL3 mRNA (PMID 28628672)
- [INS protein co-treated with Dexamethasone co-treated with 1-Methyl-3-isobutylxanthine co-treated with Indomethacin co-treated with bisphenol F] results in decreased expression of TUBA1A mRNA (PMID 28628672)
- [INS protein co-treated with Dexamethasone co-treated with 1-Methyl-3-isobutylxanthine co-treated with Indomethacin co-treated with bisphenol F] results in decreased expression of TUBA1B mRNA (PMID 28628672)
- [INS protein co-treated with Dexamethasone co-treated with 1-Methyl-3-isobutylxanthine co-treated with Indomethacin co-treated with bisphenol F] results in decreased expression of TUBA1C mRNA (PMID 28628672)
- [INS protein co-treated with Dexamethasone co-treated with 1-Methyl-3-isobutylxanthine co-treated with Indomethacin co-treated with bisphenol F] results in decreased expression of TUBB8 mRNA (PMID 28628672)
- [INS protein co-treated with Dexamethasone co-treated with 1-Methyl-3-isobutylxanthine co-treated with Indomethacin co-treated with bisphenol F] results in decreased expression of TUBGCP5 mRNA (PMID 28628672)
- [INS protein co-treated with Dexamethasone co-treated with 1-Methyl-3-isobutylxanthine co-treated with Indomethacin co-treated with bisphenol F] results in decreased expression of TVP23C mRNA (PMID 28628672)
- [INS protein co-treated with Dexamethasone co-treated with 1-Methyl-3-isobutylxanthine co-treated with Indomethacin co-treated with bisphenol F] results in decreased expression of UBAP1L mRNA (PMID 28628672)
- [INS protein co-treated with Dexamethasone co-treated with 1-Methyl-3-isobutylxanthine co-treated with Indomethacin co-treated with bisphenol F] results in decreased expression of UBE2Q2P1 mRNA (PMID 28628672)
- [INS protein co-treated with Dexamethasone co-treated with 1-Methyl-3-isobutylxanthine co-treated with Indomethacin co-treated with bisphenol F] results in decreased expression of UBXN7 mRNA (PMID 28628672)
- [INS protein co-treated with Dexamethasone co-treated with 1-Methyl-3-isobutylxanthine co-treated with Indomethacin co-treated with bisphenol F] results in decreased expression of UHRF2 mRNA (PMID 28628672)
- [INS protein co-treated with Dexamethasone co-treated with 1-Methyl-3-isobutylxanthine co-treated with Indomethacin co-treated with bisphenol F] results in decreased expression of ULK3 mRNA (PMID 28628672)
- [INS protein co-treated with Dexamethasone co-treated with 1-Methyl-3-isobutylxanthine co-treated with Indomethacin co-treated with bisphenol F] results in decreased expression of UNC13B mRNA (PMID 28628672)
- [INS protein co-treated with Dexamethasone co-treated with 1-Methyl-3-isobutylxanthine co-treated with Indomethacin co-treated with bisphenol F] results in decreased expression of UPF3A mRNA (PMID 28628672)
- [INS protein co-treated with Dexamethasone co-treated with 1-Methyl-3-isobutylxanthine co-treated with Indomethacin co-treated with bisphenol F] results in decreased expression of UQCRC2 mRNA (PMID 28628672)
- [INS protein co-treated with Dexamethasone co-treated with 1-Methyl-3-isobutylxanthine co-treated with Indomethacin co-treated with bisphenol F] results in decreased expression of URB1 mRNA (PMID 28628672)
- [INS protein co-treated with Dexamethasone co-treated with 1-Methyl-3-isobutylxanthine co-treated with Indomethacin co-treated with bisphenol F] results in decreased expression of USP24 mRNA (PMID 28628672)
- [INS protein co-treated with Dexamethasone co-treated with 1-Methyl-3-isobutylxanthine co-treated with Indomethacin co-treated with bisphenol F] results in decreased expression of USP34 mRNA (PMID 28628672)
- [INS protein co-treated with Dexamethasone co-treated with 1-Methyl-3-isobutylxanthine co-treated with Indomethacin co-treated with bisphenol F] results in decreased expression of USP40 mRNA (PMID 28628672)
- [INS protein co-treated with Dexamethasone co-treated with 1-Methyl-3-isobutylxanthine co-treated with Indomethacin co-treated with bisphenol F] results in decreased expression of USP8 mRNA (PMID 28628672)
- [INS protein co-treated with Dexamethasone co-treated with 1-Methyl-3-isobutylxanthine co-treated with Indomethacin co-treated with bisphenol F] results in decreased expression of VARS2 mRNA (PMID 28628672)
- [INS protein co-treated with Dexamethasone co-treated with 1-Methyl-3-isobutylxanthine co-treated with Indomethacin co-treated with bisphenol F] results in decreased expression of VAT1 mRNA (PMID 28628672)
- [INS protein co-treated with Dexamethasone co-treated with 1-Methyl-3-isobutylxanthine co-treated with Indomethacin co-treated with bisphenol F] results in decreased expression of VCAN mRNA (PMID 28628672)
- [INS protein co-treated with Dexamethasone co-treated with 1-Methyl-3-isobutylxanthine co-treated with Indomethacin co-treated with bisphenol F] results in decreased expression of VCL mRNA (PMID 28628672)
- [INS protein co-treated with Dexamethasone co-treated with 1-Methyl-3-isobutylxanthine co-treated with Indomethacin co-treated with bisphenol F] results in decreased expression of VDAC1 mRNA (PMID 28628672)
- [INS protein co-treated with Dexamethasone co-treated with 1-Methyl-3-isobutylxanthine co-treated with Indomethacin co-treated with bisphenol F] results in decreased expression of VDAC2 mRNA (PMID 28628672)
- [INS protein co-treated with Dexamethasone co-treated with 1-Methyl-3-isobutylxanthine co-treated with Indomethacin co-treated with bisphenol F] results in decreased expression of VDAC3 mRNA (PMID 28628672)
- [INS protein co-treated with Dexamethasone co-treated with 1-Methyl-3-isobutylxanthine co-treated with Indomethacin co-treated with bisphenol F] results in decreased expression of VGLL3 mRNA (PMID 28628672)
- [INS protein co-treated with Dexamethasone co-treated with 1-Methyl-3-isobutylxanthine co-treated with Indomethacin co-treated with bisphenol F] results in decreased expression of VIM mRNA (PMID 28628672)
- [INS protein co-treated with Dexamethasone co-treated with 1-Methyl-3-isobutylxanthine co-treated with Indomethacin co-treated with bisphenol F] results in decreased expression of VOPP1 mRNA (PMID 28628672)
- [INS protein co-treated with Dexamethasone co-treated with 1-Methyl-3-isobutylxanthine co-treated with Indomethacin co-treated with bisphenol F] results in decreased expression of VPS13B mRNA (PMID 28628672)
- [INS protein co-treated with Dexamethasone co-treated with 1-Methyl-3-isobutylxanthine co-treated with Indomethacin co-treated with bisphenol F] results in decreased expression of VPS13D mRNA (PMID 28628672)
- [INS protein co-treated with Dexamethasone co-treated with 1-Methyl-3-isobutylxanthine co-treated with Indomethacin co-treated with bisphenol F] results in decreased expression of VPS39 mRNA (PMID 28628672)
- [INS protein co-treated with Dexamethasone co-treated with 1-Methyl-3-isobutylxanthine co-treated with Indomethacin co-treated with bisphenol F] results in decreased expression of VPS41 mRNA (PMID 28628672)
- [INS protein co-treated with Dexamethasone co-treated with 1-Methyl-3-isobutylxanthine co-treated with Indomethacin co-treated with bisphenol F] results in decreased expression of VPS8 mRNA (PMID 28628672)
- [INS protein co-treated with Dexamethasone co-treated with 1-Methyl-3-isobutylxanthine co-treated with Indomethacin co-treated with bisphenol F] results in decreased expression of VRK3 mRNA (PMID 28628672)
- [INS protein co-treated with Dexamethasone co-treated with 1-Methyl-3-isobutylxanthine co-treated with Indomethacin co-treated with bisphenol F] results in decreased expression of VSTM4 mRNA (PMID 28628672)
- [INS protein co-treated with Dexamethasone co-treated with 1-Methyl-3-isobutylxanthine co-treated with Indomethacin co-treated with bisphenol F] results in decreased expression of VTA1 mRNA (PMID 28628672)
- [INS protein co-treated with Dexamethasone co-treated with 1-Methyl-3-isobutylxanthine co-treated with Indomethacin co-treated with bisphenol F] results in decreased expression of WASH5P mRNA (PMID 28628672)
- [INS protein co-treated with Dexamethasone co-treated with 1-Methyl-3-isobutylxanthine co-treated with Indomethacin co-treated with bisphenol F] results in decreased expression of WDFY3 mRNA (PMID 28628672)
- [INS protein co-treated with Dexamethasone co-treated with 1-Methyl-3-isobutylxanthine co-treated with Indomethacin co-treated with bisphenol F] results in decreased expression of WDHD1 mRNA (PMID 28628672)
- [INS protein co-treated with Dexamethasone co-treated with 1-Methyl-3-isobutylxanthine co-treated with Indomethacin co-treated with bisphenol F] results in decreased expression of WDR26 mRNA (PMID 28628672)
- [INS protein co-treated with Dexamethasone co-treated with 1-Methyl-3-isobutylxanthine co-treated with Indomethacin co-treated with bisphenol F] results in decreased expression of WDR46 mRNA (PMID 28628672)
- [INS protein co-treated with Dexamethasone co-treated with 1-Methyl-3-isobutylxanthine co-treated with Indomethacin co-treated with bisphenol F] results in decreased expression of WDR4 mRNA (PMID 28628672)
- [INS protein co-treated with Dexamethasone co-treated with 1-Methyl-3-isobutylxanthine co-treated with Indomethacin co-treated with bisphenol F] results in decreased expression of WDR59 mRNA (PMID 28628672)
- [INS protein co-treated with Dexamethasone co-treated with 1-Methyl-3-isobutylxanthine co-treated with Indomethacin co-treated with bisphenol F] results in decreased expression of WDR90 mRNA (PMID 28628672)
- [INS protein co-treated with Dexamethasone co-treated with 1-Methyl-3-isobutylxanthine co-treated with Indomethacin co-treated with bisphenol F] results in decreased expression of WNK1 mRNA (PMID 28628672)
- [INS protein co-treated with Dexamethasone co-treated with 1-Methyl-3-isobutylxanthine co-treated with Indomethacin co-treated with bisphenol F] results in decreased expression of WNT5B mRNA (PMID 28628672)
- [INS protein co-treated with Dexamethasone co-treated with 1-Methyl-3-isobutylxanthine co-treated with Indomethacin co-treated with bisphenol F] results in decreased expression of WRN mRNA (PMID 28628672)
- [INS protein co-treated with Dexamethasone co-treated with 1-Methyl-3-isobutylxanthine co-treated with Indomethacin co-treated with bisphenol F] results in decreased expression of WWC3 mRNA (PMID 28628672)
- [INS protein co-treated with Dexamethasone co-treated with 1-Methyl-3-isobutylxanthine co-treated with Indomethacin co-treated with bisphenol F] results in decreased expression of XPNPEP1 mRNA (PMID 28628672)
- [INS protein co-treated with Dexamethasone co-treated with 1-Methyl-3-isobutylxanthine co-treated with Indomethacin co-treated with bisphenol F] results in decreased expression of XPO6 mRNA (PMID 28628672)
- [INS protein co-treated with Dexamethasone co-treated with 1-Methyl-3-isobutylxanthine co-treated with Indomethacin co-treated with bisphenol F] results in decreased expression of XPOT mRNA (PMID 28628672)
- [INS protein co-treated with Dexamethasone co-treated with 1-Methyl-3-isobutylxanthine co-treated with Indomethacin co-treated with bisphenol F] results in decreased expression of XRN2 mRNA (PMID 28628672)
